Kinetic measurements of one enzymatic reaction
Escherichia coli: UDP-N-acetylglucosamine 2-epimerase (EC 5.1.3.14), wecB (P27828). Source: Enzymatic synthesis of uridine diphosphate N-acetyl-D-mannosaminuronic acid (PMID 381306).
  forward direction; rate law Hill Cooperativity; pH 8.8, 37 °C; Hill coefficient(UDP-N-acetyl-D-glucosamine) 2, concentration(UDP-N-acetyl-D-glucosamine) 0 to 0.0028 M, S_half(UDP-N-acetyl-D-glucosamine) 0.00063 M, concentration(unknown compound) 0.0008 mg/ml
  forward direction; inhibited by UDP; rate law Inhibition; pH 8.8, 37 °C; Ki(UDP) 0.001 M, concentration(unknown compound) 0.0008 mg/ml, concentration(UDP-N-acetyl-D-glucosamine) 5e-05 to 0.0028 M
  reverse direction; rate law Activation; pH 7.9, 37 °C; Km(UDP-N-acetyl-D-mannosamine) 0.0005 M, concentration(unknown compound) 0.001 mg/ml, concentration(UDP-N-acetyl-D-glucosamine) 0 to 0.003 M, Activation constant(UDP-N-acetyl-D-glucosamine) 0.0006 M
Escherichia coli: UDP-N-acetylglucosamine 2-epimerase (EC 5.1.3.14), wecB (P27828), wecB (Q8XAR8). Source: Active site mutants of the non-hydrolyzing UDP-N-acetylglucosamine 2-epimerase from Escherichia coli (PMID 15210128).
  forward direction
  forward direction; pH 8.8, 37 °C; kcat 7.1 ± 0.3 s^-1, Hill coefficient(UDP-N-acetyl-D-glucosamine) 1.8 ± 0.1, kcat/Km(UDP-N-acetyl-D-glucosamine) 1.42e+04 M^-1 s^-1, specific enz. activity 0.0001267 mol s^-1 g^-1, concentration(UDP-N-acetyl-D-glucosamine) 0.008 M, Km(UDP-N-acetyl-D-glucosamine) 0.0006 ± 0.0001 M
Escherichia coli: UDP-N-acetylglucosamine 2-epimerase (EC 5.1.3.14), wecB (Q8XAR8), wecB (P27828). Source: Active site mutants of the non-hydrolyzing UDP-N-acetylglucosamine 2-epimerase from Escherichia coli (PMID 15210128).
  forward direction
  values for mutant H213N, pH 8.8, 37.0 °C: Km(UDP-N-acetyl-D-glucosamine) 0.0172 M, kcat(UDP-N-acetyl-D-glucosamine) 0.15 s^-1, kcat/Km(UDP-N-acetyl-D-glucosamine) 8.7 M^-1 s^-1
  values for mutant E117Q, pH 8.8, 37.0 °C: Km(UDP-N-acetyl-D-glucosamine) 0 M, kcat(UDP-N-acetyl-D-glucosamine) 0.0004 s^-1
  values for mutant E131Q, pH 8.8, 37.0 °C: Km(UDP-N-acetyl-D-glucosamine) 0 M, kcat(UDP-N-acetyl-D-glucosamine) 0.0004 s^-1
  values for mutant D95N, pH 8.8, 37.0 °C: Km(UDP-N-acetyl-D-glucosamine) 0 M, kcat(UDP-N-acetyl-D-glucosamine) 0.0003 s^-1
  values for wildtype, pH 8.8, 37.0 °C: Km(UDP-N-acetyl-D-glucosamine) 0.0006 M, kcat(UDP-N-acetyl-D-glucosamine) 7.1 s^-1, kcat/Km(UDP-N-acetyl-D-glucosamine) 1.42e+04 M^-1 s^-1
  values for mutant K15A, pH 8.8, 37.0 °C: kcat/Km(UDP-N-acetyl-D-glucosamine) 0.15 M^-1 s^-1
Methanococcus maripaludis: UDP-N-acetylglucosamine 2-epimerase (EC 5.1.3.14), wecB (Q6LZC4). Source: Acetamido sugar biosynthesis in the Euryarchaea (PMID 18263721).
  forward direction; rate law Hill Cooperativity; recombinant; pH 8.5, 37 °C; concentration(UDP-N-acetyl-D-glucosamine) 0.0001 to 0.0035 M, Hill coefficient(UDP-N-acetyl-D-glucosamine) 2.7, S_half(UDP-N-acetyl-D-glucosamine) 0.00036 M, kcat 3.4 s^-1, concentration(unknown compound) 0.00133 mg/ml, kcat/S_half(UDP-N-acetyl-D-glucosamine) 9500 M^-1 s^-1
Neisseria meningitidis: UDP-N-acetylglucosamine 2-epimerase (EC 5.1.3.14). Source: Identification and mechanism of a bacterial hydrolyzing UDP-N-acetylglucosamine 2-epimerase (PMID 15518580).
  forward direction; recombinant; pH 7.5, 37 °C; Hill coefficient(UDP-N-acetyl-D-glucosamine) 1.94 ± 0.14, kcat 4.7 ± 0.5 s^-1, Km(UDP-N-acetyl-D-glucosamine) 0.00149 ± 0.00012 M, kcat/Km(UDP-N-acetyl-D-glucosamine) 3200 ± 400 M^-1 s^-1, concentration(UDP-N-acetyl-D-glucosamine) 0.0002 to 0.01 M, concentration(unknown compound) 0 to 26 mg/ml
Rattus norvegicus: UDP-N-acetylglucosamine 2-epimerase (EC 5.1.3.14).
  forward direction; rate law Hill Cooperativity; pH 7.5, 37 °C; Km(UDP-N-acetyl-D-glucosamine) 1.1e-05 ± 2e-06 M, concentration(unknown compound) 0.00025 to 0.0005 mg/ml, Hill coefficient(UDP-N-acetyl-D-glucosamine) 0.45 ± 0.07, concentration(UDP-N-acetyl-D-glucosamine) 0 to 0.001 M
  forward direction; rate law Feed-back inhibition; pH 7.5, 37 °C; concentration(CMP-N-acetylneuraminate) 0 to 6e-05 M, concentration(unknown compound) 0.0005 mg/ml, Hill coefficient(CMP-N-acetylneuraminate) 4.1, concentration(UDP-N-acetyl-D-glucosamine) 0.001 M
Rattus norvegicus: UDP-N-acetylglucosamine 2-epimerase (EC 5.1.3.14), Gne (O35826). Source: A bifunctional enzyme catalyzes the first two steps in N-acetylneuraminic acid biosynthesis of rat liver. Molecular cloning and functional expression of UDP-N-acetyl-glucosamine 2-epimerase/N-acetylmannosamine kinase (PMID 9305888).
  forward direction; tissue liver; specific enz. activity 5.167e-08 ± 1.833e-08 katal g^-1, concentration(UDP-N-acetyl-D-glucosamine) 0.001 M
  forward direction; tissue salivary gland; concentration(UDP-N-acetyl-D-glucosamine) 0.001 M, specific enz. activity 8.333e-09 ± 3.333e-09 katal g^-1
  forward direction; tissue intestinal mucosa; specific enz. activity 5e-09 ± 1.667e-09 katal g^-1, concentration(UDP-N-acetyl-D-glucosamine) 0.001 M

Reaction: UDP-N-acetyl-D-glucosamine <-> UDP-N-acetyl-D-mannosamine (SABIO-RK)